Relations between molecules in a Homo sapiens pathway from INOH.
The pairs below are inferred automatically from reactions and complexes. Any citations are for those, not for the pair itself. Where INOH names a whole class, such as kinases, every member is listed, tested or not.

- Acetoacetic acid is consumed under control of AACS.
- Butanoic acid is consumed under control of ACSM1.
- coenzyme A is consumed under control of AACS, ACSM1, HMGCS1, HMGCS2.
- (3S)-3-hydroxy-3-methylglutaryl-CoA is consumed under control of HMGCS1, HMGCS2.
- Acetoacetic acid is used to produce acetoacetyl-CoA, adenosine 5'-monophosphate.
- Butanoic acid is used to produce adenosine 5'-monophosphate, butyryl-CoA.
- coenzyme A is used to produce acetoacetyl-CoA, acetyl-CoA, adenosine 5'-monophosphate, butyryl-CoA.
- (3S)-3-hydroxy-3-methylglutaryl-CoA is used to produce acetoacetyl-CoA, acetyl-CoA.
- AACS controls production of acetoacetyl-CoA; adenosine 5'-monophosphate [PMID 10843999, 12623130].
- ACSM1 controls production of butyryl-CoA; adenosine 5'-monophosphate [PMID 3297476, 11470804].
- Each of HMGCS1, HMGCS2 controls production of acetoacetyl-CoA, acetyl-CoA.
- Each of Acetoacetic acid, Butanoic acid reacts with coenzyme A.
- coenzyme A reacts with (3S)-3-hydroxy-3-methylglutaryl-CoA.

Genes (4): AACS, ACSM1, HMGCS1, HMGCS2
Small molecules (8): (3S)-3-hydroxy-3-methylglutaryl-CoA; Acetoacetic acid; Butanoic acid; acetoacetyl-CoA; acetyl-CoA; adenosine 5'-monophosphate; butyryl-CoA; coenzyme A

Pathway: Butanoate metabolism ( Butanoate metabolism )